SynGO synapse annotation of Glrb
Organism: Mus musculus
Type: Gene Ontology causal activity model
Rationale: Background: - This paper studies glycinergic responses in motorneurons in the hypoglossal nucleus. - The spastic, spasmodic, and oscillator mice have mutations in resp. beta, alpha1 and alpha1 GlycR genes. - The spastic mouse have a non-coding mutation that expresses lower levels of the beta subunit. Fig.2: "Properties of glycinergic mIPSCs in control (spa/+) and spa/spa mice" Results: "the spastic mutation causes a dramatic reduction in mIPSC amplitude and frequency with no change in mIPSC kinetics" Discussion: "Based on strychnine binding, the spastic mutation reduces GlyR numbers without altering affinity (supplemental Table 1, available at www.jneurosci.org as supplemental material) (White and Heller, 1982; Becker et al., 1986)". Experimental description: "Spastic, spasmodic, and oscillator mice were obtained from The Jackson Laboratory (Bar Harbor, ME)"
Gene products: Glrb

Annotated activities:
1. transmitter-gated monoatomic ion channel activity involved in regulation of postsynaptic membrane potential, enabled by Glrb [PMID 16672662]
   occurs in: glycinergic synapse (part of brainstem) [PMID 16672662]